MNXR134417: Dihydrodipicolinate reductase (NADH) reversible

Reaction: NADH + H(+) + (S)-2,3-dihydrodipicolinate = (S)-2,3,4,5-tetrahydrodipicolinate + NAD(+)
Mass and charge balanced.
Compounds:
- NADH (MNXM10; chebi:57945), C21H27N7O14P2, charge -2, SMILES NC(=O)C1=CN([C@@H]2O[C@H](COP(=O)([O-])OP(=O)([O-])OC[C@H]3O[C@@H](N4C=NC5=C4N=CN=C5N)[C@H](O)[C@@H]3O)[C@@H](O)[C@H]2O)C=CC1
- H(+) (MNXM1; mnx:PROTON), H, charge 1, SMILES [H+]
- (S)-2,3-dihydrodipicolinate (MNXM807; chebi:30620), C7H5NO4, charge -2, SMILES O=C([O-])C1=N[C@H](C(=O)[O-])CC=C1
- (S)-2,3,4,5-tetrahydrodipicolinate (MNXM480; chebi:16845), C7H7NO4, charge -2, SMILES O=C([O-])C1=N[C@H](C(=O)[O-])CCC1
- NAD(+) (MNXM8; chebi:57540), C21H26N7O14P2, charge -1, SMILES NC(=O)C1=CC=C[N+]([C@@H]2O[C@H](COP(=O)([O-])OP(=O)([O-])OC[C@H]3O[C@@H](N4C=NC5=C4N=CN=C5N)[C@H](O)[C@@H]3O)[C@@H](O)[C@H]2O)=C1
EC numbers: 1.17.1.8 (4-hydroxy-tetrahydrodipicolinate reductase); 1.3.1.26 (Transferred entry: 1.17.1.8)

The same reaction in each source database:
- BiGG DHDPRx_r (Dihydrodipicolinate reductase (NADH) reversible): Nicotinamide adenine dinucleotide + 2,3,4,5-Tetrahydrodipicolinate = 2,3-Dihydrodipicolinate + H+ + Nicotinamide adenine dinucleotide - reduced
- SABIO-RK 3914: NAD+ + 2,3,4,5-Tetrahydrodipicolinate = NADH + H+ + L-2,3-Dihydrodipicolinate
- ModelSEED rxn02928 (2,3,4,5-Tetrahydrodipicolinate:NAD+ oxidoreductase; (S)-2,3,4,5-tetrahydropyridine-2,6-dicarboxylate:NAD(P)+ oxidoreductase; 2,3,4,5-tetrahydrodipicolinate:NAD(P)+ oxidoreductase; R04198; dihydrodipicolinate reductase; dihydrodipicolinic acid reductase): NAD + tetrahydrodipicolinate = NADH + H+ + Dihydrodipicolinate
- ModelSEED rxn27816 ((S)-2,3,4,5-tetrahydropyridine-2,6-dicarboxylate:NAD(P)+ oxidoreductase; 2,3,4,5-Tetrahydrodipicolinate:NAD+ oxidoreductase; 2,3,4,5-tetrahydrodipicolinate:NAD(P)+ oxidoreductase; DIHYDROPICRED-RXN.d.maizeexp.NAD_NADH; dihydrodipicolinate reductase; dihydrodipicolinic acid reductase): NAD + tetrahydrodipicolinate = NADH + H+ + Dihydrodipicolinate
- VMH THDPOR: Nicotinamide adenine dinucleotide + 2,3,4,5-Tetrahydrodipicolinate => h + Nicotinamide adenine dinucleotide - reduced + 2,3-Dihydrodipicolinate
